Key molecular pathways of ferroptosis: crosstalk between ferroptosis and immune regulation in autoimmune diseases
Ferroptosis: unveiling a transformative perspective in the landscape of autoimmune diseases. Shengkuan Chen, et al. Front Immunol. 2026 Mar 30;17(NA). PMC13071032, F2

Key molecular pathways of ferroptosis: crosstalk between ferroptosis and immune regulation in autoimmune diseases. Intracellular iron accumulation via the transferrin receptor promotes Fenton reaction–mediated hydroxyl radical (•OH) generation, driving lipid peroxidation of polyunsaturated fatty acids (PUFAs) into toxic aldehydes such as 4-hydroxynonenal (4HNE) and malondialdehyde (MDA). This process is amplified by mitochondrial dysfunction and voltage-dependent anion channels (VDAC2/3) activity, while inhibited glutathione peroxidase 4 (GPX4) activity—through agents such as RSL3 or erastin—reduces lipid peroxide detoxification. Cysteine depletion and GSH deficiency further enhance ROS accumulation. Elevated ROS levels can activate pyroptosis via caspase-1–mediated gasdermin D cleavage, leading to IL-1β and IL-18 release and downstream NF-κB activation. Reactive oxygen species (ROS) derived from ferroptotic and pyroptotic pathways dysregulate the function of pivotal adaptive immune populations-encompassing T follicular helper (Tfh) cells, regulatory T (Treg) cells, and B lymphocytes-thereby driving the pathogenesis of RA and SLE

Text mining of the figure suggests these Homo sapiens genes: GPX4, VDAC2, VDAC3, TAFAZZIN, CDH1, NF2
